Organism: Methanococcus maripaludis (strain DSM 14266 / JCM 13030 / NBRC 101832 / S2 / LL)

Sub-pathway: L-histidine from 5-phospho-alpha-D-ribose 1-diphosphate
Step 1 of 9: ATP phosphoribosyltransferase, gene hisG (MMP0947), UniProt P60807, EC 2.4.2.17
  1-(5-phospho-beta-D-ribosyl)-ATP + diphosphate = 5-phospho-alpha-D-ribose 1-diphosphate + ATP [RHEA:18473]
  Cofactors: Mg(2+)
  Regulation: Feedback inhibited by histidine.
  Location: Cytoplasm
  Evidence for the pathway: by sequence model
Step 2 of 9: Phosphoribosyl-ATP pyrophosphatase, gene hisE (MMP0051), UniProt P62348, EC 3.6.1.31
  1-(5-phospho-beta-D-ribosyl)-ATP + H2O = 1-(5-phospho-beta-D-ribosyl)-5'-AMP + diphosphate + H(+) [RHEA:22828]
  Location: Cytoplasm
  Evidence for the pathway: by sequence model
Step 3 of 9: Phosphoribosyl-AMP cyclohydrolase, gene hisI (MMP0280), UniProt P62391, EC 3.5.4.19
  1-(5-phospho-beta-D-ribosyl)-5'-AMP + H2O = 1-(5-phospho-beta-D-ribosyl)-5-[(5-phospho-beta-D-ribosylamino)methylideneamino]imidazole-4-carboxamide [RHEA:20049]
  Cofactors: Mg(2+), Zn(2+)
  Location: Cytoplasm
Step 4 of 9: 1-(5-phosphoribosyl)-5-[(5-phosphoribosylamino)methylideneamino] imidazole-4-carboxamide isomerase, gene hisA (MMP0417), UniProt P62357, EC 5.3.1.16
  1-(5-phospho-beta-D-ribosyl)-5-[(5-phospho-beta-D-ribosylamino)methylideneamino]imidazole-4-carboxamide = 5-[(5-phospho-1-deoxy-D-ribulos-1-ylimino)methylamino]-1-(5-phospho-beta-D-ribosyl)imidazole-4-carboxamide [RHEA:15469]
  Location: Cytoplasm
  Evidence for the pathway: by sequence model
Step 5 of 9: Imidazole glycerol phosphate synthase subunit HisF, gene hisF (MMP1722), UniProt P62454, EC 4.3.2.10
  5-[(5-phospho-1-deoxy-D-ribulos-1-ylimino)methylamino]-1-(5-phospho-beta-D-ribosyl)imidazole-4-carboxamide + L-glutamine = D-erythro-1-(imidazol-4-yl)glycerol 3-phosphate + 5-amino-1-(5-phospho-beta-D-ribosyl)imidazole-4-carboxamide + L-glutamate + H(+) [RHEA:24793]
  Location: Cytoplasm
  Function: IGPS catalyzes the conversion of PRFAR and glutamine to IGP, AICAR and glutamate. The HisF subunit catalyzes the cyclization activity that produces IGP and AICAR from PRFAR using the ammonia provided by the HisH subunit.
  Evidence for the pathway: by sequence model
Step 5 of 9: Imidazole glycerol phosphate synthase subunit HisH 1, gene hisH1 (MMP0256), UniProt P61782, EC 4.3.2.10, 3.5.1.2
  5-[(5-phospho-1-deoxy-D-ribulos-1-ylimino)methylamino]-1-(5-phospho-beta-D-ribosyl)imidazole-4-carboxamide + L-glutamine = D-erythro-1-(imidazol-4-yl)glycerol 3-phosphate + 5-amino-1-(5-phospho-beta-D-ribosyl)imidazole-4-carboxamide + L-glutamate + H(+) [RHEA:24793]
  L-glutamine + H2O = L-glutamate + NH4(+) [RHEA:15889]
  Location: Cytoplasm
Step 5 of 9: Imidazole glycerol phosphate synthase subunit HisH 2, gene hisH2 (MMP1082), UniProt P61783, EC 4.3.2.10, 3.5.1.2
  5-[(5-phospho-1-deoxy-D-ribulos-1-ylimino)methylamino]-1-(5-phospho-beta-D-ribosyl)imidazole-4-carboxamide + L-glutamine = D-erythro-1-(imidazol-4-yl)glycerol 3-phosphate + 5-amino-1-(5-phospho-beta-D-ribosyl)imidazole-4-carboxamide + L-glutamate + H(+) [RHEA:24793]
  L-glutamine + H2O = L-glutamate + NH4(+) [RHEA:15889]
  Location: Cytoplasm
  Function: IGPS catalyzes the conversion of PRFAR and glutamine to IGP, AICAR and glutamate. The HisH subunit provides the glutamine amidotransferase activity that produces the ammonia necessary to HisF for the synthesis of IGP and AICAR (By similarity).
Step 6 of 9: Imidazoleglycerol-phosphate dehydratase, gene hisB (MMP0548), UniProt P60888, EC 4.2.1.19
  D-erythro-1-(imidazol-4-yl)glycerol 3-phosphate = 3-(imidazol-4-yl)-2-oxopropyl phosphate + H2O [RHEA:11040]
  Location: Cytoplasm
  Evidence for the pathway: by sequence model
Step 7 of 9: Histidinol-phosphate aminotransferase, gene hisC (MMP1216), UniProt P61003, EC 2.6.1.9
  L-histidinol phosphate + 2-oxoglutarate = 3-(imidazol-4-yl)-2-oxopropyl phosphate + L-glutamate [RHEA:23744]
  Cofactors: pyridoxal 5'-phosphate
  Evidence for the pathway: by sequence model
Step 9 of 9: Histidinol dehydrogenase, gene hisD (MMP0968), UniProt P60862, EC 1.1.1.23
  L-histidinol + 2 NAD(+) + H2O = L-histidine + 2 NADH + 3 H(+) [RHEA:20641]
  Cofactors: Zn(2+)
  Evidence for the pathway: by sequence model

Pathway: L-histidine biosynthesis (amino-acid biosynthesis) in Methanococcus maripaludis (strain DSM 14266 / JCM 13030 / NBRC 101832 / S2 / LL).
